Organism: Homo sapiens
Source: CollecTRI
Content: signed transcription factor to target gene interactions collected from curated and text-mined resources

Activated targets (5):
- SULT2A1 (sulfotransferase family 2A member 1): TRRUST; PMID 15388788, 15878968
- LHB (luteinizing hormone subunit beta): SIGNOR, TRRUST; PMID 19106114
- MC2R (melanocortin 2 receptor): TRRUST; PMID 12530626
- AMH (anti-Mullerian hormone): TRRUST; PMID 11097782, 9774680
- CYP11A1 (cytochrome P450 family 11 subfamily A member 1): TRRUST; PMID 19477906

Repressed targets (1):
- TCERG1 (transcription elongation regulator 1): TRRUST; PMID 11604498

Targets with no sign in the literature, counted as activated by default (6):
- HSD3B2 (hydroxy-delta-5-steroid dehydrogenase, 3 beta- and steroid delta-isomerase 2): TRRUST; PMID 23874725
- NR0B1 (nuclear receptor subfamily 0 group B member 1): TRRUST; PMID 11923472, 9232190
- SF3B1 (splicing factor 3b subunit 1): TRRUST; PMID 16376933
- SOX9 (SRY-box transcription factor 9): TRRUST; PMID 21412441
- STAR (steroidogenic acute regulatory protein): TRRUST; PMID 19001523
- U2AF2 (U2 small nuclear RNA auxiliary factor 2): TRRUST; PMID 10606272, 16376933

Transcription factor: SF1 (splicing factor 1)
